KRTAP4-2
Organism: Homo sapiens
Identifier: Q9BYR5
Protein name: Keratin-associated protein 4-2

Regulation collected from pathway and interaction resources:
Binding partners, no direction known: ADAMTSL4 [HuRI, IntAct; PMID 25416956, 32296183]; AQP1 [HuRI, InnateDB, IntAct; PMID 25416956, 32296183]; CHRD [HuRI, IntAct; PMID 25416956, 32296183]; CRCT1 [HuRI, IntAct; PMID 25416956, 31515488, 32296183]; CREB5 [HuRI, IntAct; PMID 25416956, 32296183]; HOXA1 [HuRI, IntAct; PMID 25416956, 32296183]; KRTAP10-5 [HuRI, IntAct; PMID 25416956, 32296183]; KRTAP10-8 [HuRI, IntAct; PMID 25416956, 32296183]; KRTAP26-1 [HuRI, IntAct; PMID 25416956, 32296183]; KRTAP5-6 [HuRI, IntAct; PMID 25416956, 32296183]; KRTAP5-7 [HuRI, IntAct; PMID 32296183]; KRTAP5-9 [HuRI, IntAct; PMID 25416956, 32296183]; KRTAP9-2 [HuRI, IntAct; PMID 25416956, 32296183]; LCE1B [HuRI, IntAct; PMID 25416956, 29892012, 32296183]; LCE2A [HuRI, IntAct; PMID 25416956, 32296183]; LCE3A [HuRI, IntAct; PMID 32296183]; LCE3C [HuRI, IntAct; PMID 25416956, 32296183]; LCE3E [HuRI, IntAct; PMID 25416956, 32296183]; LCE4A [HuRI, IntAct; PMID 25416956, 32296183]; LNX1 [HuRI, IntAct; PMID 25416956, 29892012, 32296183]; NR1D2 [HuRI, IntAct; PMID 25416956, 31515488, 32296183]; NUFIP2 [HuRI, IntAct; PMID 25416956, 32296183]; RGS20 [HuRI, IntAct; PMID 25416956, 32296183]

Intercellular roles and location: intracellular